Text mining of the figure suggests these Homo sapiens genes: DCX, PKM, OTC, C3, SLC2A1, ME1, MDH1, C5, GLS, GOT2

Caption: CA PD-OTC of CZ019 displays enhanced glycolysis and noncanonical Krebs cycle metabolism. Cryopreserved CA and NC OTC of CZ019 patient (n = 2 biological replicates) were cultured in D7-glucose + 13C5,15N2-Gln-containing BCOM for 2 days before harvest for SIRM analysis by IC-UHR-FTMS (in μmole/g residue and fraction) except for the analysis of medium lactate (in μmole/g residue; panel Ac) by 1H NMR. The schemes in A and B tracks D, 13C (,,,), 15N (), 12C (), and 14N () atoms in glycolysis, the Krebs cycle, glutaminolysis, and glutathione (GSH) synthesis. , , in (B) denote reductive carboxylation (RC), cataplerotic pyruvate carboxylase (PC), malic enzyme (ME) pathways, respectively. C0D0/C0N0D0: all 12C, 14N, 1H or unlabeled; DCx/DCxNx: all D labeled with variable (0-x) number of 13C and/or 15N; N∗CxDx: all 15N labeled with 0-x number of 13C and/or D; C1-4Dx: 13C1 to 13C4 with 0-x number of D; C∗Dx/C∗NxDx: all 13C labeled with 0-x number of D and/or 15N; C3: 13C3, C5: 13C5, C5N1: 13C5,15N1; Total∗: all labeled; (D): Unspecified D labeled position and number. In (A), enhanced glycolysis in CA () versus NC () OTC was evident by increased buildup of tissue D-labeled pyruvate/lactate (DCx) and increased release of D-lactate (D-Lac) into the medium. Also shown for CA versus NC OTC was increased release of unlabeled lactate (12C-Lac). B, shows increased D, 13C, and 15N labeling (in μmole/g residue and fraction) of glutaminolytic products (Glu, α-Ketoglutarate or αKG), Krebs cycle metabolites, and GSH in CA versus NC OTC. See Table S3 for statistics. AcCoA, SucCoA, acetyl and succinyl coenzyme A; ACLY, ATP citrate lyase; AST, aspartate aminotransferase or SLC17A5; CS, citrate synthase; FH, fumarate hydratase; GCLC, Glutamate-cysteine ligase catalytic subunit; Glc, glucose; GLS, glutaminase 1; GSS, glutathione synthetase; HK, hexokinase;LDH, PDH, IDH, OGDH, SDH, and MDH, lactate, pyruvate, isocitrate, oxoglutarate, succinate, malate dehydrogenase; OAA, oxaloacetate; PFK, phosphofructokinase; PKM, pyruvate kinase M; SLC2A1, glucose transporter type 1
Paper: Patient-derived organotypic tissue cultures as a platform to evaluate metabolic reprogramming in breast cancer patients. Teresa W.-M. Fan, et al. J Biol Chem. 2025 May;301(5). PMC12137166, F1
Pathway figure: CA PD-OTC of CZ019 displays enhanced glycolysis and noncanonical Krebs cycle metabolism
